Organism: Homo sapiens
Source: PhosphoSitePlus regulatory sites

Modified sites with a known effect (4):
- S67 phosphorylation: DERVKEPsQDTVATE | function: molecular association, regulation; ubiquitination; enzymatic activity, induced | process: carcinogenesis, induced; DNA repair, induced; apoptosis, altered | protein binding: KLHL2 (disrupted) | note: induces substrate  deubiquitination | PMID 16901786; 31938050; 34611298
- K99 sumoylation: IDLTHDNkDDLQAAI | function: enzymatic activity, inhibited | PMID 25359778
- S495 phosphorylation: STSTESSsQDVESTF | domain UCH | function: molecular association, regulation | protein binding: KLHL2 (disrupted) | note: ATM mediated phosphorylation disrupts inteaction, destabilizing UCK1 | PMID 31938050
- S714 phosphorylation: ESSTNSSsQDYSTSQ | function: molecular association, regulation; ubiquitination; enzymatic activity, induced | process: carcinogenesis, induced; DNA repair, induced; apoptosis, altered | protein binding: KLHL2 (disrupted) | note: induces substrate  deubiquitination | PMID 16901786; 31938050; 34611298

Protein: USP28 (ubiquitin specific peptidase 28)
Protein type: DEUBIQUITINASE; EC 3.4.19.12; Protease; Ubiquitin-specific protease
UniProt: Q96RU2
